Pathway figure: Photocatalytic pathways enabled by TiO2 heterogenization of Cp*IrP in a three-component hybrid architecture
Paper: Mechanistic insights on CO2 fixation via electrochemical and photocatalytic reduction. Sawaira Altaf, et al. RSC Adv. 2025 Sep 30;15(43). PMC12481243, S11
